Flame Retardants (part 2 of 2)
Homo sapiens, Comparative Toxicogenomics Database, MeSH D005411

Effects on cell and tissue processes:
- [Plasticizers co-treated with Cosmetics co-treated with Flame Retardants co-treated with perfluorooctanoic acid co-treated with Phytoestrogens] affects adenine metabolic process, in MCF-7 Cells (PMID 33325755)
- [[Plasticizers co-treated with Cosmetics co-treated with Flame Retardants co-treated with perfluorooctanoic acid co-treated with Phytoestrogens] affects adenine metabolic process] which affects the abundance of Adenine, in MCF-7 Cells (PMID 33325755)
- [Plasticizers co-treated with Cosmetics co-treated with Flame Retardants co-treated with perfluorooctanoic acid co-treated with Phytoestrogens] affects adenosine metabolic process, in MCF-7 Cells (PMID 33325755)
- [[Plasticizers co-treated with Cosmetics co-treated with Flame Retardants co-treated with perfluorooctanoic acid co-treated with Phytoestrogens] affects adenosine metabolic process] which affects the abundance of 5'-methylthioadenosine, in MCF-7 Cells (PMID 33325755)
- [[Plasticizers co-treated with Cosmetics co-treated with Flame Retardants co-treated with perfluorooctanoic acid co-treated with Phytoestrogens] affects adenosine metabolic process] which affects the abundance of Adenosine, in MCF-7 Cells (PMID 33325755)
- [[Plasticizers co-treated with Cosmetics co-treated with Flame Retardants co-treated with perfluorooctanoic acid co-treated with Phytoestrogens] affects ADP metabolic process] which affects the abundance of Adenosine Diphosphate, in MCF-7 Cells (PMID 33325755)
- [Plasticizers co-treated with Cosmetics co-treated with Flame Retardants co-treated with perfluorooctanoic acid co-treated with Phytoestrogens] affects AMP metabolic process, in MCF-7 Cells (PMID 33325755)
- [[Plasticizers co-treated with Cosmetics co-treated with Flame Retardants co-treated with perfluorooctanoic acid co-treated with Phytoestrogens] affects AMP metabolic process] which affects the abundance of Adenosine Monophosphate, in MCF-7 Cells (PMID 33325755)
- [Plasticizers co-treated with Cosmetics co-treated with Flame Retardants co-treated with perfluorooctanoic acid co-treated with Phytoestrogens] affects aspartate metabolic process, in MCF-7 Cells (PMID 33325755)
- [[Plasticizers co-treated with Cosmetics co-treated with Flame Retardants co-treated with perfluorooctanoic acid co-treated with Phytoestrogens] affects aspartate metabolic process] which affects the abundance of Aspartic Acid, in MCF-7 Cells (PMID 33325755)
- [[Plasticizers co-treated with Cosmetics co-treated with Flame Retardants co-treated with perfluorooctanoic acid co-treated with Phytoestrogens] affects aspartate metabolic process] which affects the abundance of N-acetylaspartate, in MCF-7 Cells (PMID 33325755)
- [Plasticizers co-treated with Cosmetics co-treated with Flame Retardants co-treated with perfluorooctanoic acid co-treated with Phytoestrogens] affects ATP metabolic process, in MCF-7 Cells (PMID 33325755)
- [[Plasticizers co-treated with Cosmetics co-treated with Flame Retardants co-treated with perfluorooctanoic acid co-treated with Phytoestrogens] affects ATP metabolic process] which affects the abundance of Adenosine Triphosphate, in MCF-7 Cells (PMID 33325755)
- [Plasticizers co-treated with Cosmetics co-treated with Flame Retardants co-treated with perfluorooctanoic acid co-treated with Phytoestrogens] affects carnitine metabolic process, in MCF-7 Cells (PMID 33325755)
- [[Plasticizers co-treated with Cosmetics co-treated with Flame Retardants co-treated with perfluorooctanoic acid co-treated with Phytoestrogens] affects carnitine metabolic process] which affects the abundance of Acetylcarnitine, in MCF-7 Cells (PMID 33325755)
- [[Plasticizers co-treated with Cosmetics co-treated with Flame Retardants co-treated with perfluorooctanoic acid co-treated with Phytoestrogens] affects carnitine metabolic process] which affects the abundance of butyrylcarnitine, in MCF-7 Cells (PMID 33325755)
- [[Plasticizers co-treated with Cosmetics co-treated with Flame Retardants co-treated with perfluorooctanoic acid co-treated with Phytoestrogens] affects carnitine metabolic process] which affects the abundance of decanoylcarnitine, in MCF-7 Cells (PMID 33325755)
- [[Plasticizers co-treated with Cosmetics co-treated with Flame Retardants co-treated with perfluorooctanoic acid co-treated with Phytoestrogens] affects carnitine metabolic process] which affects the abundance of isobutyryl-1-carnitine, in MCF-7 Cells (PMID 33325755)
- [[Plasticizers co-treated with Cosmetics co-treated with Flame Retardants co-treated with perfluorooctanoic acid co-treated with Phytoestrogens] affects carnitine metabolic process] which affects the abundance of octanoylcarnitine, in MCF-7 Cells (PMID 33325755)
- [[Plasticizers co-treated with Cosmetics co-treated with Flame Retardants co-treated with perfluorooctanoic acid co-treated with Phytoestrogens] affects carnitine metabolic process] which affects the abundance of Palmitoylcarnitine, in MCF-7 Cells (PMID 33325755)
- [[Plasticizers co-treated with Cosmetics co-treated with Flame Retardants co-treated with perfluorooctanoic acid co-treated with Phytoestrogens] affects carnitine metabolic process] which affects the abundance of propionylcarnitine, in MCF-7 Cells (PMID 33325755)
- [Plasticizers co-treated with Cosmetics co-treated with Flame Retardants co-treated with perfluorooctanoic acid co-treated with Phytoestrogens] affects CDP metabolic process, in MCF-7 Cells (PMID 33325755)
- [[Plasticizers co-treated with Cosmetics co-treated with Flame Retardants co-treated with perfluorooctanoic acid co-treated with Phytoestrogens] affects CDP metabolic process] which affects the abundance of Cytidine Diphosphate, in MCF-7 Cells (PMID 33325755)
- Flame Retardants results in decreased cell-abiotic substrate adhesion, in Hep G2 Cells (PMID 26808241)
- Flame Retardants results in increased cell death, in Ovary, Cell Line, Tumor (PMID 27219277)
- Flame Retardants results in increased cell death, in Hep G2 Cells (PMID 26808241)
- Flame Retardants results in decreased cell population proliferation, in Hep G2 Cells (PMID 26808241)
- Flame Retardants results in increased cellular response to DNA damage stimulus, in Hep G2 Cells (PMID 26808241)
- [Plasticizers co-treated with Cosmetics co-treated with Flame Retardants co-treated with perfluorooctanoic acid co-treated with Phytoestrogens] affects citrate metabolic process, in MCF-7 Cells (PMID 33325755)
- [[Plasticizers co-treated with Cosmetics co-treated with Flame Retardants co-treated with perfluorooctanoic acid co-treated with Phytoestrogens] affects citrate metabolic process] which affects the abundance of Citric Acid, in MCF-7 Cells (PMID 33325755)
- [Plasticizers co-treated with Cosmetics co-treated with Flame Retardants co-treated with perfluorooctanoic acid co-treated with Phytoestrogens] affects creatine metabolic process, in MCF-7 Cells (PMID 33325755)
- [[Plasticizers co-treated with Cosmetics co-treated with Flame Retardants co-treated with perfluorooctanoic acid co-treated with Phytoestrogens] affects creatine metabolic process] which affects the abundance of Phosphocreatine, in MCF-7 Cells (PMID 33325755)
- [Plasticizers co-treated with Cosmetics co-treated with Flame Retardants co-treated with perfluorooctanoic acid co-treated with Phytoestrogens] affects CTP metabolic process, in MCF-7 Cells (PMID 33325755)
- [[Plasticizers co-treated with Cosmetics co-treated with Flame Retardants co-treated with perfluorooctanoic acid co-treated with Phytoestrogens] affects CTP metabolic process] which affects the abundance of Cytidine Triphosphate, in MCF-7 Cells (PMID 33325755)
- [Flame Retardants results in increased abundance of bis(1,3-dichloropropyl)phosphate] which affects embryonic placenta morphogenesis, in Placenta (PMID 33677611)
- Flame Retardants results in increased estradiol secretion, in Ovary, Cell Line, Tumor (PMID 27219277)
- Flame Retardants results in increased estrogen biosynthetic process, in Adrenal Glands, Cell Line, Tumor (PMID 24064184)
- [Plasticizers co-treated with Cosmetics co-treated with Flame Retardants co-treated with perfluorooctanoic acid co-treated with Phytoestrogens] affects ethanolamine metabolic process, in MCF-7 Cells (PMID 33325755)
- [[Plasticizers co-treated with Cosmetics co-treated with Flame Retardants co-treated with perfluorooctanoic acid co-treated with Phytoestrogens] affects ethanolamine metabolic process] which affects the abundance of phosphorylethanolamine, in MCF-7 Cells (PMID 33325755)
- [Plasticizers co-treated with Cosmetics co-treated with Flame Retardants co-treated with perfluorooctanoic acid co-treated with Phytoestrogens] affects fatty acid metabolic process, in MCF-7 Cells (PMID 33325755)
- [[Plasticizers co-treated with Cosmetics co-treated with Flame Retardants co-treated with perfluorooctanoic acid co-treated with Phytoestrogens] affects fatty acid metabolic process] which affects the abundance of stearic acid, in MCF-7 Cells (PMID 33325755)
- [Plasticizers co-treated with Cosmetics co-treated with Flame Retardants co-treated with perfluorooctanoic acid co-treated with Phytoestrogens] affects GDP-mannose metabolic process, in MCF-7 Cells (PMID 33325755)
- [[Plasticizers co-treated with Cosmetics co-treated with Flame Retardants co-treated with perfluorooctanoic acid co-treated with Phytoestrogens] affects GDP-mannose metabolic process] which affects the abundance of Guanosine Diphosphate Mannose, in MCF-7 Cells (PMID 33325755)
- [Plasticizers co-treated with Cosmetics co-treated with Flame Retardants co-treated with perfluorooctanoic acid co-treated with Phytoestrogens] affects GDP metabolic process, in MCF-7 Cells (PMID 33325755)
- [[Plasticizers co-treated with Cosmetics co-treated with Flame Retardants co-treated with perfluorooctanoic acid co-treated with Phytoestrogens] affects GDP metabolic process] which affects the abundance of Guanosine Diphosphate, in MCF-7 Cells (PMID 33325755)
- [Plasticizers co-treated with Cosmetics co-treated with Flame Retardants co-treated with perfluorooctanoic acid co-treated with Phytoestrogens] affects glucose metabolic process, in MCF-7 Cells (PMID 33325755)
- [[Plasticizers co-treated with Cosmetics co-treated with Flame Retardants co-treated with perfluorooctanoic acid co-treated with Phytoestrogens] affects glucose metabolic process] which affects the abundance of glucose-1,6-bisphosphate, in MCF-7 Cells (PMID 33325755)
- [Plasticizers co-treated with Cosmetics co-treated with Flame Retardants co-treated with perfluorooctanoic acid co-treated with Phytoestrogens] affects glutamate metabolic process, in MCF-7 Cells (PMID 33325755)
- [[Plasticizers co-treated with Cosmetics co-treated with Flame Retardants co-treated with perfluorooctanoic acid co-treated with Phytoestrogens] affects glutamate metabolic process] which affects the abundance of Glutamic Acid, in MCF-7 Cells (PMID 33325755)
- [[Plasticizers co-treated with Cosmetics co-treated with Flame Retardants co-treated with perfluorooctanoic acid co-treated with Phytoestrogens] affects glutamate metabolic process] which affects the abundance of N-acetylglutamic acid, in MCF-7 Cells (PMID 33325755)
- [[Plasticizers co-treated with Cosmetics co-treated with Flame Retardants co-treated with perfluorooctanoic acid co-treated with Phytoestrogens] affects glutamate metabolic process] which affects the abundance of Pyrrolidonecarboxylic Acid, in MCF-7 Cells (PMID 33325755)
- [Plasticizers co-treated with Cosmetics co-treated with Flame Retardants co-treated with perfluorooctanoic acid co-treated with Phytoestrogens] affects glutathione metabolic process, in MCF-7 Cells (PMID 33325755)
- [[Plasticizers co-treated with Cosmetics co-treated with Flame Retardants co-treated with perfluorooctanoic acid co-treated with Phytoestrogens] affects glutathione metabolic process] which affects the abundance of Glutathione, in MCF-7 Cells (PMID 33325755)
- [[Plasticizers co-treated with Cosmetics co-treated with Flame Retardants co-treated with perfluorooctanoic acid co-treated with Phytoestrogens] affects glutathione metabolic process] which affects the abundance of Glutathione Disulfide, in MCF-7 Cells (PMID 33325755)
- [Plasticizers co-treated with Cosmetics co-treated with Flame Retardants co-treated with perfluorooctanoic acid co-treated with Phytoestrogens] affects glycerol-3-phosphate biosynthetic process, in MCF-7 Cells (PMID 33325755)
- [[Plasticizers co-treated with Cosmetics co-treated with Flame Retardants co-treated with perfluorooctanoic acid co-treated with Phytoestrogens] affects glycerol-3-phosphate biosynthetic process] which affects the abundance of alpha-glycerophosphoric acid, in MCF-7 Cells (PMID 33325755)
- [Plasticizers co-treated with Cosmetics co-treated with Flame Retardants co-treated with perfluorooctanoic acid co-treated with Phytoestrogens] affects glycine metabolic process, in MCF-7 Cells (PMID 33325755)
- [[Plasticizers co-treated with Cosmetics co-treated with Flame Retardants co-treated with perfluorooctanoic acid co-treated with Phytoestrogens] affects glycine metabolic process] which affects the abundance of Glycine, in MCF-7 Cells (PMID 33325755)
- [Plasticizers co-treated with Cosmetics co-treated with Flame Retardants co-treated with perfluorooctanoic acid co-treated with Phytoestrogens] affects GTP metabolic process, in MCF-7 Cells (PMID 33325755)
- [[Plasticizers co-treated with Cosmetics co-treated with Flame Retardants co-treated with perfluorooctanoic acid co-treated with Phytoestrogens] affects GTP metabolic process] which affects the abundance of Guanosine Triphosphate, in MCF-7 Cells (PMID 33325755)
- Flame Retardants affects hormone metabolic process, in Serum (PMID 23333513)
- [Plasticizers co-treated with Cosmetics co-treated with Flame Retardants co-treated with perfluorooctanoic acid co-treated with Phytoestrogens] affects lactate metabolic process, in MCF-7 Cells (PMID 33325755)
- [[Plasticizers co-treated with Cosmetics co-treated with Flame Retardants co-treated with perfluorooctanoic acid co-treated with Phytoestrogens] affects lactate metabolic process] which affects the abundance of Lactic Acid, in MCF-7 Cells (PMID 33325755)
- [Plasticizers co-treated with Cosmetics co-treated with Flame Retardants co-treated with perfluorooctanoic acid co-treated with Phytoestrogens] affects leucine metabolic process, in MCF-7 Cells (PMID 33325755)
- [[Plasticizers co-treated with Cosmetics co-treated with Flame Retardants co-treated with perfluorooctanoic acid co-treated with Phytoestrogens] affects leucine metabolic process] which affects the abundance of Leucine, in MCF-7 Cells (PMID 33325755)
- Flame Retardants results in increased lipid droplet formation, in Adipocytes (PMID 28934090)
- [Plasticizers co-treated with Cosmetics co-treated with Flame Retardants co-treated with perfluorooctanoic acid co-treated with Phytoestrogens] affects lipid metabolic process, in MCF-7 Cells (PMID 33325755)
- [Plasticizers co-treated with Cosmetics co-treated with Flame Retardants co-treated with perfluorooctanoic acid co-treated with Phytoestrogens] affects malate metabolic process, in MCF-7 Cells (PMID 33325755)
- [[Plasticizers co-treated with Cosmetics co-treated with Flame Retardants co-treated with perfluorooctanoic acid co-treated with Phytoestrogens] affects malate metabolic process] which affects the abundance of malic acid, in MCF-7 Cells (PMID 33325755)
- [Plasticizers co-treated with Cosmetics co-treated with Flame Retardants co-treated with perfluorooctanoic acid co-treated with Phytoestrogens] affects NAD metabolic process, in MCF-7 Cells (PMID 33325755)
- [[Plasticizers co-treated with Cosmetics co-treated with Flame Retardants co-treated with perfluorooctanoic acid co-treated with Phytoestrogens] affects NAD metabolic process] which affects the abundance of NAD, in MCF-7 Cells (PMID 33325755)
- Flame Retardants results in increased negative regulation of mitotic cell cycle, in Hep G2 Cells (PMID 26808241)
- [Plasticizers co-treated with Cosmetics co-treated with Flame Retardants co-treated with perfluorooctanoic acid co-treated with Phytoestrogens] affects palmitic acid metabolic process, in MCF-7 Cells (PMID 33325755)
- [[Plasticizers co-treated with Cosmetics co-treated with Flame Retardants co-treated with perfluorooctanoic acid co-treated with Phytoestrogens] affects palmitic acid metabolic process] which affects the abundance of Palmitic Acid, in MCF-7 Cells (PMID 33325755)
- [Plasticizers co-treated with Cosmetics co-treated with Flame Retardants co-treated with perfluorooctanoic acid co-treated with Phytoestrogens] affects pantothenate metabolic process, in MCF-7 Cells (PMID 33325755)
- [[Plasticizers co-treated with Cosmetics co-treated with Flame Retardants co-treated with perfluorooctanoic acid co-treated with Phytoestrogens] affects pantothenate metabolic process] which affects the abundance of Pantothenic Acid, in MCF-7 Cells (PMID 33325755)
- Flame Retardants results in increased positive regulation of adipose tissue development, in Adipocytes (PMID 28934090)
- Flame Retardants results in increased positive regulation of intrinsic apoptotic signaling pathway by p53 class mediator, in Astrocytes, Cell Line, Tumor (PMID 15475174)
- Flame Retardants results in increased positive regulation of lipid storage, in Adipocytes (PMID 28934090)
- Flame Retardants results in increased progesterone secretion, in Ovary, Cell Line, Tumor (PMID 27219277)
- [Plasticizers co-treated with Cosmetics co-treated with Flame Retardants co-treated with perfluorooctanoic acid co-treated with Phytoestrogens] affects proline metabolic process, in MCF-7 Cells (PMID 33325755)
- [[Plasticizers co-treated with Cosmetics co-treated with Flame Retardants co-treated with perfluorooctanoic acid co-treated with Phytoestrogens] affects proline metabolic process] which affects the abundance of Proline, in MCF-7 Cells (PMID 33325755)
- Flame Retardants results in increased reactive oxygen species biosynthetic process, in Hep G2 Cells (PMID 26808241)
- Flame Retardants affects regulation of endocrine process, in Adrenal Glands, Cell Line, Tumor (PMID 24064184)
- Flame Retardants affects regulation of mitochondrial membrane potential, in Hep G2 Cells (PMID 26808241)
- [Flame Retardants results in increased abundance of bis(1,3-dichloropropyl)phosphate] which affects regulation of telomere maintenance, in Blood Cells, Telomere (PMID 34454526)
- Flame Retardants results in increased regulation of testosterone biosynthetic process, in Adrenal Glands, Cell Line, Tumor (PMID 24064184)
- Flame Retardants results in decreased social behavior (PMID 28274271)
- Flame Retardants results in increased superoxide anion generation, in Ovary, Cell Line, Tumor (PMID 27219277)
- [Plasticizers co-treated with Cosmetics co-treated with Flame Retardants co-treated with perfluorooctanoic acid co-treated with Phytoestrogens] affects taurine metabolic process, in MCF-7 Cells (PMID 33325755)
- [[Plasticizers co-treated with Cosmetics co-treated with Flame Retardants co-treated with perfluorooctanoic acid co-treated with Phytoestrogens] affects taurine metabolic process] which affects the abundance of Taurine, in MCF-7 Cells (PMID 33325755)
- [Plasticizers co-treated with Cosmetics co-treated with Flame Retardants co-treated with perfluorooctanoic acid co-treated with Phytoestrogens] affects thymidine metabolic process, in MCF-7 Cells (PMID 33325755)
- [[Plasticizers co-treated with Cosmetics co-treated with Flame Retardants co-treated with perfluorooctanoic acid co-treated with Phytoestrogens] affects thymidine metabolic process] which affects the abundance of Thymidine, in MCF-7 Cells (PMID 33325755)
- [Flame Retardants results in increased abundance of 2,2',3,4,4',5',6-heptabromodiphenyl ether] which results in decreased thyroid hormone generation, in Fetal Blood (PMID 21106438)
- [Flame Retardants results in increased abundance of hexabrominated diphenyl ether 153] which results in decreased thyroid hormone generation, in Fetal Blood (PMID 21106438)
- [Flame Retardants results in increased abundance of hexabromodiphenyl ether 154] which results in decreased thyroid hormone generation, in Fetal Blood (PMID 21106438)
- [Plasticizers co-treated with Cosmetics co-treated with Flame Retardants co-treated with perfluorooctanoic acid co-treated with Phytoestrogens] affects tryptophan metabolic process, in MCF-7 Cells (PMID 33325755)
- [[Plasticizers co-treated with Cosmetics co-treated with Flame Retardants co-treated with perfluorooctanoic acid co-treated with Phytoestrogens] affects tryptophan metabolic process] which affects the abundance of Tryptophan, in MCF-7 Cells (PMID 33325755)
- [Plasticizers co-treated with Cosmetics co-treated with Flame Retardants co-treated with perfluorooctanoic acid co-treated with Phytoestrogens] affects UDP-glucose metabolic process, in MCF-7 Cells (PMID 33325755)
- [[Plasticizers co-treated with Cosmetics co-treated with Flame Retardants co-treated with perfluorooctanoic acid co-treated with Phytoestrogens] affects UDP-glucose metabolic process] which affects the abundance of Uridine Diphosphate Glucose, in MCF-7 Cells (PMID 33325755)
- [Plasticizers co-treated with Cosmetics co-treated with Flame Retardants co-treated with perfluorooctanoic acid co-treated with Phytoestrogens] affects UDP metabolic process, in MCF-7 Cells (PMID 33325755)
- [[Plasticizers co-treated with Cosmetics co-treated with Flame Retardants co-treated with perfluorooctanoic acid co-treated with Phytoestrogens] affects UDP metabolic process] which affects the abundance of Uridine Diphosphate, in MCF-7 Cells (PMID 33325755)
- [[Plasticizers co-treated with Cosmetics co-treated with Flame Retardants co-treated with perfluorooctanoic acid co-treated with Phytoestrogens] affects UDP metabolic process] which affects the abundance of Uridine Diphosphate N-Acetylglucosamine, in MCF-7 Cells (PMID 33325755)
- [Plasticizers co-treated with Cosmetics co-treated with Flame Retardants co-treated with perfluorooctanoic acid co-treated with Phytoestrogens] affects uridine metabolic process, in MCF-7 Cells (PMID 33325755)
- [[Plasticizers co-treated with Cosmetics co-treated with Flame Retardants co-treated with perfluorooctanoic acid co-treated with Phytoestrogens] affects uridine metabolic process] which affects the abundance of Uridine, in MCF-7 Cells (PMID 33325755)
- [[Plasticizers co-treated with Cosmetics co-treated with Flame Retardants co-treated with perfluorooctanoic acid co-treated with Phytoestrogens] affects uridine metabolic process] which affects the abundance of Uridine Diphosphate Glucuronic Acid, in MCF-7 Cells (PMID 33325755)
- [Plasticizers co-treated with Cosmetics co-treated with Flame Retardants co-treated with perfluorooctanoic acid co-treated with Phytoestrogens] affects UTP metabolic process, in MCF-7 Cells (PMID 33325755)
- [[Plasticizers co-treated with Cosmetics co-treated with Flame Retardants co-treated with perfluorooctanoic acid co-treated with Phytoestrogens] affects UTP metabolic process] which affects the abundance of Uridine Triphosphate, in MCF-7 Cells (PMID 33325755)
